FERMT2: pathway-derived functional interactions
Reactome functional interaction network. Organism: Homo sapiens.

FERMT2 is functionally linked, without direction, to [same complex, shared input] FBLIM1.